# NorR regulon

Organism: Erwinia carotovora subsp. atroseptica SCRI1043
Source: RegPrecise 3
Regulator type: Transcription factor
Regulation mode: activator (repressor)
Size: 3 genes in 2 operons
Method: comparative genomics reconstruction; positions are relative to the first gene's start codon

Regulated operons:
Operon norV-norW
  Sites: CTGTGTCATTAAGACAATA at -146 (score 5); GTGTGTCAATTTGACAATC at -121 (score 5.7)
  norV (ECA0902): Anaerobic nitric oxide reductase flavorubredoxin
  norW (ECA0901): Nitric oxide reductase FlRd-NAD(+) reductase (EC 1.18.1.-)
Operon norR
  Sites: GATTGTCAAATTGACACAC at -65 (score 5.6); TATTGTCTTAATGACACAG at -40 (score 4.8)
  norR (ECA0903): anaerobic nitric oxide reductase transcription regulator, Fis family

Biological process: Nitrosative stress response
Effector: Nitric oxide
Regulator family: Fis
Regulator locus tag: ECA0903
Regulog: NorR - Enterobacteriales
